Pathway figure: Rearranged in transfection (RET) receptor structure and its intracellular signaling pathway
Paper: RET Receptor Tyrosine Kinase: Role in Neurodegeneration, Obesity, and Cancer. Arun Kumar Mahato, et al. Int J Mol Sci. 2020 Oct;21(19):7108. PMC7583994, Figure 1
Possible Homo sapiens genes, matched automatically to the figure's text: GDF15, GFRAL, GRB7, GRB10, STAT3, SRC, DOK1, PI3, IRS1, IRS2, FRS2

Caption: Rearranged in transfection (RET) receptor structure and its intracellular signaling pathway. The extracellular domain of RET contains four cadherin-like repeats and a cysteine-rich domain. Ca2+ ions bind to the extracellular cadherin-like domains of RET, which is required for its activation. The intracellular domain of RET contains a typical kinase domain. RET has three isoforms (RET9, RET43, and RET51), which differ in their carboxy-terminal amino acids. RET9 and RET51 are evolutionarily highly conserved. RET is phosphorylated at multiple tyrosine residues when activated by different ligands. Phosphorylated tyrosine residues serve as docking sites for various adaptor proteins that induce the activation of downstream signaling pathways essential for cell growth, proliferation, survival, differentiation, or appetite control. The black line indicates the binding of adapter protein and the activation of downstream signaling pathways. The red line indicates mutations in the RET region that are responsible for diseases such as multiple endocrine neoplasia (MEN) syndromes 2A and 2B and Hirschsprung disease (HSCR).
